Organism: Homo sapiens

Receptors in cell-cell communication lists:
1. OPRD1 (Delta-type opioid receptor): listed by Baccin 2019 (via LIANA), CellChatDB (via LIANA), CellChatDB v2, CellPhoneDB v5, CellTalkDB, Cellinker (via LIANA), ConnectomeDB2025, EMBRACE (via LIANA), Guide to Pharmacology (via LIANA), LIANA consensus, LRdb, NeuronChatDB, NicheNet v1, NicheNet v2, OmniPath ligrecextra, Pavlicev 2017, Ramilowski 2015, connectomeDB2020, iTALK; OPIOID signalling; secreted signaling; KEGG: hsa04080; Signaling by Opioid; ligand-receptor; Neuropeptide; secreted ligand; inferred from the human pair; literature supported; stimulation; PMID 26198319, 32196115, 9686407, 8624732
2. OPRK1 (Kappa-type opioid receptor): listed by Baccin 2019 (via LIANA), CellChatDB (via LIANA), CellChatDB v2, CellPhoneDB v5, CellTalkDB, Cellinker (via LIANA), ConnectomeDB2025, EMBRACE (via LIANA), Guide to Pharmacology (via LIANA), LIANA consensus, LRdb, NeuronChatDB, NicheNet v1, NicheNet v2, OmniPath ligrecextra, Pavlicev 2017, Ramilowski 2015, connectomeDB2020, iTALK; OPIOID signalling; secreted signaling; KEGG: hsa04080; Signaling by Opioid; ligand-receptor; Neuropeptide; secreted ligand; literature supported; stimulation; PMID 7869844, 8170987, 7624359, 9686407, 9262330, 1967312, 39009835, 36638794, 17503481, 37285260
3. OPRM1 (Mu-type opioid receptor): listed by Baccin 2019 (via LIANA), CellChatDB (via LIANA), CellChatDB v2, CellPhoneDB v5, CellTalkDB, Cellinker (via LIANA), ConnectomeDB2025, EMBRACE (via LIANA), Guide to Pharmacology (via LIANA), LIANA consensus, LRdb, NeuronChatDB, NicheNet v1, NicheNet v2, OmniPath ligrecextra, Pavlicev 2017, Ramilowski 2015, connectomeDB2020, iTALK; OPIOID signalling; secreted signaling; KEGG: hsa04080; Signaling by Opioid; ligand-receptor; Neuropeptide; secreted ligand; literature supported; stimulation; PMID 26198319, 32196115, 9686407, 9689128
4. ADRA2A (Alpha-2A adrenergic receptor): listed by CellTalkDB, LIANA consensus, LRdb, NicheNet v1, OmniPath ligrecextra; predicted; PMID 32196115
5. GRM7 (Metabotropic glutamate receptor 7): listed by CellTalkDB, LIANA consensus, LRdb, NicheNet v1, OmniPath ligrecextra; predicted; PMID 32196115
6. MTNR1A (Melatonin receptor type 1A): listed by CellTalkDB, LIANA consensus, LRdb, NicheNet v1, OmniPath ligrecextra; predicted; PMID 32196115
7. OPRL1 (Nociceptin receptor): listed by CellChatDB (via LIANA), CellChatDB v2, LIANA consensus, NicheNet v1, OmniPath ligrecextra; OPIOID signalling; secreted signaling; KEGG: hsa04080; predicted
8. ACKR3 (Atypical chemokine receptor 3): listed by ConnectomeDB2025, NicheNet v1; predicted; PMID 32561830
9. ADORA1 (Adenosine receptor A1): listed by NicheNet v1; predicted
10. ADORA3 (Adenosine receptor A3): listed by NicheNet v1; predicted
11. ADRA2B (Alpha-2B adrenergic receptor): listed by NicheNet v1; predicted
12. ADRA2C (Alpha-2C adrenergic receptor): listed by NicheNet v1; predicted
13. AGTR2 (Type-2 angiotensin II receptor): listed by NicheNet v1; predicted
14. APLNR (Apelin receptor): listed by NicheNet v1; predicted
15. BDKRB1 (B1 bradykinin receptor): listed by NicheNet v1; predicted
16. BDKRB2 (B2 bradykinin receptor): listed by NicheNet v1; predicted
17. C3AR1 (C3a anaphylatoxin chemotactic receptor): listed by NicheNet v1; predicted
18. C5AR1 (C5a anaphylatoxin chemotactic receptor 1): listed by NicheNet v1; predicted
19. CASR (Extracellular calcium-sensing receptor): listed by NicheNet v1; predicted
20. CCR1 (C-C chemokine receptor type 1): listed by NicheNet v1; predicted
21. CCR10 (C-C chemokine receptor type 10): listed by NicheNet v1; predicted
22. CCR2 (C-C chemokine receptor type 2): listed by NicheNet v1; predicted
23. CCR3 (C-C chemokine receptor type 3): listed by NicheNet v1; predicted
24. CCR4 (C-C chemokine receptor type 4): listed by NicheNet v1; predicted
25. CCR5 (C-C chemokine receptor type 5): listed by NicheNet v1; predicted
26. CCR6 (C-C chemokine receptor type 6): listed by NicheNet v1; predicted
27. CCR7 (C-C chemokine receptor type 7): listed by NicheNet v1; predicted
28. CCR8 (C-C chemokine receptor type 8): listed by NicheNet v1; predicted
29. CCR9 (C-C chemokine receptor type 9): listed by NicheNet v1; predicted
30. CHRM2 (Muscarinic acetylcholine receptor M2): listed by NicheNet v1; predicted
31. CHRM4 (Muscarinic acetylcholine receptor M4): listed by NicheNet v1; predicted
32. CNR1 (Cannabinoid receptor 1): listed by NicheNet v1; predicted
33. CNR2 (Cannabinoid receptor 2): listed by NicheNet v1; predicted
34. CXCR1 (C-X-C chemokine receptor type 1): listed by NicheNet v1; predicted
35. CXCR2 (C-X-C chemokine receptor type 2): listed by NicheNet v1; predicted
36. CXCR3 (C-X-C chemokine receptor type 3): listed by NicheNet v1; predicted
37. CXCR4 (C-X-C chemokine receptor type 4): listed by NicheNet v1; predicted
38. CXCR5 (C-X-C chemokine receptor type 5): listed by NicheNet v1; predicted
39. CXCR6 (C-X-C chemokine receptor type 6): listed by NicheNet v1; predicted
40. DRD2 (Dopamine receptor D2): listed by NicheNet v1; predicted
41. DRD3 (Dopamine receptor D3): listed by NicheNet v1; predicted
42. DRD4 (Dopamine receptor D4): listed by NicheNet v1; predicted
43. FPR1 (N-formyl peptide receptor 1): listed by NicheNet v1; predicted
44. FPR2 (N-formyl peptide receptor 2): listed by NicheNet v1; predicted
45. GABBR1 (Gamma-aminobutyric acid type B receptor subunit 1): listed by NicheNet v1; predicted
46. GABBR2 (Gamma-aminobutyric acid type B receptor subunit 2): listed by NicheNet v1; predicted
47. GALR1 (Galanin receptor type 1): listed by NicheNet v1; predicted
48. GALR2 (Galanin receptor type 2): listed by NicheNet v1; predicted
49. GALR3 (Galanin receptor type 3): listed by NicheNet v1; predicted
50. GNAT2 (Guanine nucleotide-binding protein G(t) subunit alpha-2): listed by NicheNet v1; predicted
51. GPER1 (G protein-coupled estrogen receptor 1): listed by NicheNet v1; predicted
52. GPR17 (Uracil nucleotide/cysteinyl leukotriene receptor): listed by NicheNet v1; predicted
53. GPR18 (N-arachidonyl glycine receptor): listed by NicheNet v1; predicted
54. GPR55 (G protein-coupled receptor 55): listed by NicheNet v1; predicted
55. GRM2 (Metabotropic glutamate receptor 2): listed by NicheNet v1; predicted
56. GRM3 (Metabotropic glutamate receptor 3): listed by NicheNet v1; predicted
57. GRM4 (Metabotropic glutamate receptor 4): listed by NicheNet v1; predicted
58. GRM6 (Metabotropic glutamate receptor 6): listed by NicheNet v1; predicted
59. GRM8 (Metabotropic glutamate receptor 8): listed by NicheNet v1; predicted
60. HCAR1 (Hydroxycarboxylic acid receptor 1): listed by NicheNet v1; predicted
61. HCAR2 (Hydroxycarboxylic acid receptor 2): listed by NicheNet v1; predicted
62. HCAR3 (Hydroxycarboxylic acid receptor 3): listed by NicheNet v1; predicted
63. HRH3 (Histamine H3 receptor): listed by NicheNet v1; predicted
64. HRH4 (Histamine H4 receptor): listed by NicheNet v1; predicted
65. HTR1A (5-hydroxytryptamine receptor 1A): listed by NicheNet v1; predicted
66. HTR1B (5-hydroxytryptamine receptor 1B): listed by NicheNet v1; predicted
67. HTR1D (5-hydroxytryptamine receptor 1D): listed by NicheNet v1; predicted
68. HTR1F (5-hydroxytryptamine receptor 1F): listed by NicheNet v1; predicted
69. HTR5A (5-hydroxytryptamine receptor 5A): listed by NicheNet v1; predicted
70. LPAR1 (Lysophosphatidic acid receptor 1): listed by NicheNet v1; predicted
71. LPAR2 (Lysophosphatidic acid receptor 2): listed by NicheNet v1; predicted
72. LPAR3 (Lysophosphatidic acid receptor 3): listed by NicheNet v1; predicted
73. LPAR5 (Lysophosphatidic acid receptor 5): listed by NicheNet v1; predicted
74. MCHR1 (Melanin-concentrating hormone receptor 1): listed by NicheNet v1; predicted
75. MTNR1B (Melatonin receptor type 1B): listed by NicheNet v1; predicted
76. NMUR1 (Neuromedin-U receptor 1): listed by NicheNet v1; predicted
77. NMUR2 (Neuromedin-U receptor 2): listed by NicheNet v1; predicted
78. NPBWR1 (Neuropeptides B/W receptor type 1): listed by NicheNet v1; predicted
79. NPY1R (Neuropeptide Y receptor type 1): listed by NicheNet v1; predicted
80. NPY2R (Neuropeptide Y receptor type 2): listed by NicheNet v1; predicted
81. NPY4R (Neuropeptide Y receptor type 4): listed by NicheNet v1; predicted
82. NPY5R (Neuropeptide Y receptor type 5): listed by NicheNet v1; predicted
83. OXGR1 (2-oxoglutarate receptor 1): listed by NicheNet v1; predicted
84. P2RY12 (P2Y purinoceptor 12): listed by NicheNet v1; predicted
85. P2RY13 (P2Y purinoceptor 13): listed by NicheNet v1; predicted
86. P2RY14 (P2Y purinoceptor 14): listed by NicheNet v1; predicted
87. P2RY4 (P2Y purinoceptor 4): listed by NicheNet v1; predicted
88. PTGDR2 (Prostaglandin D2 receptor 2): listed by NicheNet v1; predicted
89. PTGER3 (Prostaglandin E2 receptor EP3 subtype): listed by NicheNet v1; predicted
90. RXFP3 (Relaxin-3 receptor 1): listed by NicheNet v1; predicted
91. RXFP4 (Relaxin-3 receptor 2): listed by NicheNet v1; predicted
92. S1PR1 (Sphingosine 1-phosphate receptor 1): listed by NicheNet v1; predicted
93. S1PR2 (Sphingosine 1-phosphate receptor 2): listed by NicheNet v1; predicted
94. S1PR3 (Sphingosine 1-phosphate receptor 3): listed by NicheNet v1; predicted
95. S1PR4 (Sphingosine 1-phosphate receptor 4): listed by NicheNet v1; predicted
96. S1PR5 (Sphingosine 1-phosphate receptor 5): listed by NicheNet v1; predicted
97. SSTR1 (Somatostatin receptor type 1): listed by NicheNet v1; predicted
98. SSTR2 (Somatostatin receptor type 2): listed by NicheNet v1; predicted
99. SSTR3 (Somatostatin receptor type 3): listed by NicheNet v1; predicted
100. SSTR4 (Somatostatin receptor type 4): listed by NicheNet v1; predicted
101. SSTR5 (Somatostatin receptor type 5): listed by NicheNet v1; predicted
102. SUCNR1 (Succinate receptor 1): listed by NicheNet v1; predicted
103. TAS2R1 (Taste receptor type 2 member 1): listed by NicheNet v1; predicted
104. TAS2R10 (Taste receptor type 2 member 10): listed by NicheNet v1; predicted
105. TAS2R13 (Taste receptor type 2 member 13): listed by NicheNet v1; predicted
106. TAS2R14 (Taste receptor type 2 member 14): listed by NicheNet v1; predicted
107. TAS2R16 (Taste receptor type 2 member 16): listed by NicheNet v1; predicted
108. TAS2R3 (Taste receptor type 2 member 3): listed by NicheNet v1; predicted
109. TAS2R31 (Taste receptor type 2 member 31): listed by NicheNet v1; predicted
110. TAS2R38 (Taste receptor type 2 member 38): listed by NicheNet v1; predicted
111. TAS2R39 (Taste receptor type 2 member 39): listed by NicheNet v1; predicted
112. TAS2R4 (Taste receptor type 2 member 4): listed by NicheNet v1; predicted
113. TAS2R40 (Taste receptor type 2 member 40): listed by NicheNet v1; predicted
114. TAS2R41 (Taste receptor type 2 member 41): listed by NicheNet v1; predicted
115. TAS2R46 (Taste receptor type 2 member 46): listed by NicheNet v1; predicted
116. TAS2R60 (Taste receptor type 2 member 60): listed by NicheNet v1; predicted
117. TAS2R7 (Taste receptor type 2 member 7): listed by NicheNet v1; predicted

Ligand: PDYN
Protein name: Proenkephalin-B